adenosylcobinamide kinase
Rhea reaction RHEA:15769

Enzyme classification: EC 2.7.1.156, adenosylcobinamide kinase
Equation: adenosylcob(III)inamide + ATP = adenosylcob(III)inamide phosphate + ADP + H(+)
Participants:
- adenosylcob(III)inamide [adenosylcobinamide]: CHEBI:2480; formula C58H84CoN16O11, charge 1; SMILES CC1=C2N3[C@H]([C@H](CC(N)=O)[C@@]2(C)CCC(=O)NC[C@@H](C)O)[C@]2(C)[N+]4=C(C(C)=C5[N+]6=C(C=C7[N+](=C1[C@@H](CCC(N)=O)C7(C)C)[Co-2]364C[C@H]1O[C@@H](n3cnc4c(N)ncnc43)[C@H](O)[C@@H]1O)[C@@H](CCC(N)=O)[C@]5(C)CC(N)=O)[C@@H](CCC(N)=O)[C@]2(C)CC(N)=O
- ATP [ATP(4−)]: CHEBI:30616; formula C10H12N5O13P3, charge -4; SMILES Nc1ncnc2c1ncn2[C@@H]1O[C@H](COP(=O)([O-])OP(=O)([O-])OP(=O)([O-])[O-])[C@@H](O)[C@H]1O
- adenosylcob(III)inamide phosphate [adenosylcobinamide phosphate(1−)]: CHEBI:58502; formula C58H83CoN16O14P, charge -1; SMILES CC1=C2N3[C@H]([C@H](CC(N)=O)[C@@]2(C)CCC(=O)NC[C@@H](C)OP(=O)([O-])[O-])[C@]2(C)[N+]4=C(C(C)=C5[N+]6=C(C=C7[N+](=C1[C@@H](CCC(N)=O)C7(C)C)[Co-2]364C[C@H]1O[C@@H](n3cnc4c(N)ncnc43)[C@H](O)[C@@H]1O)[C@@H](CCC(N)=O)[C@]5(C)CC(N)=O)[C@@H](CCC(N)=O)[C@]2(C)CC(N)=O
- ADP [ADP(3−)]: CHEBI:456216; formula C10H12N5O10P2, charge -3; SMILES Nc1ncnc2c1ncn2[C@@H]1O[C@H](COP(=O)([O-])OP(=O)([O-])[O-])[C@@H](O)[C@H]1O
- H(+) [hydron]: CHEBI:15378; formula H, charge 1; SMILES [H+]
Reaction SMILES (left to right): [H][C@@]12[C@H](CC(N)=O)[C@@](C)(CCC(=O)NC[C@@H](C)O)/C3=C(\C)C4=[N+]5/C(=C\C6=[N+]7/C(=C(C)\C8=[N+](\[C@]1(C)[C@@](C)(CC(N)=O)[C@@H]8CCC(N)=O)[Co-2]57(C[C@H]1O[C@@H](N5/C=N\C7=C5N=CN=C7N)[C@H](O)[C@@H]1O)N32)[C@@](C)(CC(N)=O)[C@@H]6CCC(N)=O)C(C)(C)[C@@H]4CCC(N)=O.NC1=NC=NC2=C1N=CN2[C@@H]1O[C@H](COP(=O)([O-])OP(=O)([O-])OP(=O)([O-])[O-])[C@@H](O)[C@H]1O>>C/C1=C2/N3[C@H]([C@H](CC(N)=O)[C@@]2(C)CCC(=O)NC[C@@H](C)OP(=O)([O-])[O-])[C@]2(C)/[N+]4=C(C(/C)=C5\[N+]6=C(/C=C7\[N+](=C1[C@@H](CCC(N)=O)C7(C)C)[Co-2]364C[C@H]1O[C@@H](N3/C=N\C4=C3N=CN=C4N)[C@H](O)[C@@H]1O)[C@@H](CCC(N)=O)[C@]5(C)CC(N)=O)\[C@@H](CCC(N)=O)[C@]2(C)CC(N)=O.NC1=NC=NC2=C1N=CN2[C@@H]1O[C@H](COP(=O)([O-])OP(=O)([O-])[O-])[C@@H](O)[C@H]1O.[H+]
Status: approved, chemically balanced.
Gene Ontology function: GO:0043752 adenosylcobinamide kinase activity
Cross-references: EcoCyc COBINAMIDEKIN-RXN; MetaCyc COBINAMIDEKIN-RXN; KEGG R05221

Enzymes curated in Swiss-Prot (5 proteins, 5 organisms):
- Salmonella typhimurium (strain LT2 / SGSC1412 / ATCC 700720): cobU, Bifunctional adenosylcobalamin biosynthesis protein CobU (Q05599; experimental; PMID:10869342, PMID:7559521)
- Escherichia coli (strain K12): cobU, Bifunctional adenosylcobalamin biosynthesis protein CobU (P0AE76; by similarity)
- Escherichia coli O157:H7: cobU, Bifunctional adenosylcobalamin biosynthesis protein CobU (P0AE77; by similarity)
- Pseudomonas aeruginosa (strain ATCC 15692 / DSM 22644 / CIP 104116 / JCM 14847 / LMG 12228 / 1C / PRS 101 / PAO1): cobP, Bifunctional adenosylcobalamin biosynthesis protein CobP (Q9I466)
- Sinorhizobium sp: cobP, Bifunctional adenosylcobalamin biosynthesis protein CobP (P29931)

Literature: PMID:10869342, PMID:10529169, PMID:9601028, PMID:7559521
